probable guanine deaminase (PA0134); also called gda2

Organism: Pseudomonas aeruginosa PAO1
Location: Cytoplasmic
General function: guanine catabolic process
Specific function: zinc ion binding, guanine deaminase activity, hydrolase activity, acting on carbon-nitrogen (but not peptide) bonds, hydrolase activity

Gene Ontology:
Function: zinc ion binding; guanine deaminase activity; hydrolase activity, acting on carbon-nitrogen (but not peptide) bonds; hydrolase activity
Process: guanine catabolic process